Curated chemical-gene interactions, Comparative Toxicogenomics Database
Organism: Danio rerio

Interactions in context:
- the compound binds to and results in increased activity of ESR2B protein (PMID 33049310)
- the compound binds to and results in increased activity of PPARG protein (PMID 33049310)

Compound: cyfluthrin (MeSH C052570)
